4-O-[1-D-ribitylphospho-(2R)-1-glycerophospho]-N-acetyl-beta-D-mannosaminyl-(1->4)-N-acetyl-alpha-D-glucosaminyl-diphospho-ditrans,octacis-undecaprenol (cpd31431) in ModelSEED biochemistry

formula C79H132N2O29P4, charge -4, mass 1697.803; SMILES CC(=O)N[C@@H]1[C@H](OC2[C@@H](CO)O[C@H](OP(=O)([O-])OP(=O)([O-])OC/C=C(/C)CC/C=C(/C)CC/C=C(/C)CC/C=C(/C)CC/C=C(/C)CC/C=C(/C)CC/C=C(/C)CC/C=C(/C)CC/C=C(\C)CC/C=C(\C)CCC=C(C)C)[C@H](NC(C)=O)[C@H]2O)O[C@H](CO)[C@@H](OP(=O)([O-])OC[C@H](O)COP(=O)([O-])OC[C@@H](O)[C@@H](O)[C@@H](O)CO)[C@@H]1O; InChIKey KFPAGFLTIOIHLD-GPQIZLBOSA-J

Synonyms: Rib-ol-P-Gro-P-ManNAc-GlcNAc-PP-undecaprenol

MetaCyc CPD-19307

Formed in:
- CDP-ribitol + prenyl-P-P-GlcNAc-ManNAc-P-Gro <=> CMP + H+ + 4-O-[1-D-ribitylphospho-(2R)-1-glycerophospho]-N-acetyl-beta-D-mannosaminyl-(1->4)-N-acetyl-alpha-D-glucosaminyl-diphospho-ditrans,octacis-undecaprenol (rxn41473, EC 2.7.8.46)
Consumed in:
- CDP-ribitol + 4-O-[1-D-ribitylphospho-(2R)-1-glycerophospho]-N-acetyl-beta-D-mannosaminyl-(1->4)-N-acetyl-alpha-D-glucosaminyl-diphospho-ditrans,octacis-undecaprenol <=> CMP + H+ + CPD-19308 (rxn43572, EC 2.7.8.47)